Apoptosis pathway
Integrating Multiple Microarray Data for Cancer Pathway Analysis Using Bootstrapping K-S Test. Bing Han, et al. J Biomed Biotechnol. 2009;2009:707580. PMC2688657, Figure 3

(a) Apoptosis pathway. (b) Differentially changed gene relations in apoptosis pathway. Red edges represent differentially changed relations. Blue edges represent unchanged relations. Red nodes represent tumor suppressor genes, and green nodes represent oncogenes.

Automatic matches of the figure's words to Homo sapiens gene names (unchecked): CASP9, CASP6, BCL2, CASP7, CASP3, BAD, BID, CASP8, FADD, PTEN, BAX, TRADD, FAS, ATM, KRT18
